# N1-aminopropylagmatine synthase
EC 2.5.1.104
Class: Transferases > Transferring alkyl or aryl groups, other than methyl groups > Transferring alkyl or aryl groups, other than methyl groups (only sub-subclass identified to date)
Systematic name: S-adenosyl 3-(methylsulfanyl)propylamine:agmatine 3-aminopropyltransferase
Also called: agmatine/cadaverine aminopropyl transferase; ACAPT; PF0127 (gene name); triamine/agmatine aminopropyltransferase; SpeE (ambiguous); agmatine aminopropyltransferase; S-adenosyl 3-(methylthio)propylamine:agmatine 3-aminopropyltransferase

## Reaction
S-adenosyl 3-(methylsulfanyl)propylamine + agmatine = S-methyl-5'-thioadenosine + N1-(3-aminopropyl)agmatine

## Reactions in KEGG
S-Adenosylmethioninamine + Agmatine <=> 5'-Methylthioadenosine + N1-(3-Aminopropyl)agmatine (R10338)

## Substrates
S-adenosyl 3-(methylsulfanyl)propylamine; agmatine

## Products
S-methyl-5'-thioadenosine; N1-(3-aminopropyl)agmatine

## Comment
The enzyme is involved in the biosynthesis of spermidine from agmatine in some archaea and bacteria. The enzyme from the Gram-negative bacterium Thermus thermophilus accepts agmatine, spermidine and norspermidine with similar catalytic efficiency. The enzymes from the archaea Pyrococcus furiosus and Thermococcus kodakarensis prefer agmatine, but can utilize cadaverine, putrescine and propane-1,3-diamine with much lower catalytic efficiency. cf. EC 2.5.1.16, spermidine synthase, and EC 2.5.1.23, sym-norspermidine synthase.

## History
EC 2.5.1.104 created 2013

## References
Ohnuma M et al. N1-aminopropylagmatine, a new polyamine produced as a key intermediate in polyamine biosynthesis of an extreme thermophile, Thermus thermophilus. J Biol Chem 280:30073-82 (2005) PMID:15983049
Cacciapuoti G et al. The first agmatine/cadaverine aminopropyl transferase: biochemical and structural characterization of an enzyme involved in polyamine biosynthesis in the hyperthermophilic archaeon Pyrococcus furiosus. J Bacteriol 189:6057-67 (2007) PMID:17545282
Morimoto N et al. Dual biosynthesis pathway for longer-chain polyamines in the hyperthermophilic archaeon Thermococcus kodakarensis. J Bacteriol 192:4991-5001 (2010) PMID:20675472
Ohnuma M et al. Crystal structures and enzymatic properties of a triamine/agmatine aminopropyltransferase from Thermus thermophilus. J Mol Biol 408:971-86 (2011) PMID:21458463
